Relationship between the nine DEGs in network 1 in the Jerseys
RNA-Seq transcriptomics and pathway analyses reveal potential regulatory genes and molecular mechanisms in high- and low-residual feed intake in Nordic dairy cattle. M. S. Salleh, et al. BMC Genomics. 2017;18:258. PMC5366136, Fig. 5

The relationship between the nine DEGs in network 1 in the Jerseys. The genes highlighted in red were upregulated, while those highlighted in green were downregulated in the high-RFI group

Possible Homo sapiens genes, matched automatically to the figure's text: LARS2, GLRX5, TXNDC17, GIMAP8, DDT, ETFB, GIMAP4, TRAPPC9, TRAPPC6B, STAT6, TMEM102, GNG10
